Pathway figure: Antimalarial and anticancer properties of artesunate and other artemisinins: current development
Paper: Antimalarial and anticancer properties of artesunate and other artemisinins: current development. Pitambar Khanal. Monatsh Chem. 2021 Mar 30 :1-14. PMC8008344, S2

Caption: The key intermediate to produce artemisinin in this biosynthetic pathway is dihydroartemisinic aldehyde. The control of stereocenter α to the aldehyde in dihydroartemisinic aldehyde is a challenging task. Zanetti et al. [] developed a method that allows diastereomeric enrichment of a mixture of (11R)/(11S) to the desired (11R) using the Betti base in a crystallization induced diastereomeric transformation (Scheme ).
